stachyose biosynthesis

Organisms with evidence: Arabidopsis thaliana col, Cucurbita pepo, Glycine max, Lens culinaris, Phaseolus vulgaris, Pisum sativum, Solanum lycopersicum, Vicia faba, Vigna angularis
Source: MetaCyc

Reaction steps:
1. UDP-α-D-galactose + myo-inositol => H+ + galactinol + UDP (EC 2.4.1.123; 2.4.1.123-RXN)
   enzyme: UDP-galactose:myo-inositol 3-α-D-galactosyltransferase [Fagopyrum esculentum], encoded by GolS-2 (Q7XZ07); activated by Mn2+
   enzyme: galactinol synthase, gene not recorded
   enzyme: galactinol synthase [Fagopyrum esculentum], encoded by GolS-1 (Q7XZ05); activated by Mn2+
   enzyme: galactinol synthase, gene not recorded; activated by Mn2+, L-dithiothreitol
   enzyme: galactinol synthase [Glycine max], encoded by GolS
   enzyme: galactinol synthase [Ajuga reptans], encoded by GolS-1
2. galactinol + sucrose => myo-inositol + raffinose (EC 2.4.1.82; 2.4.1.82-RXN)
   enzyme: raffinose synthase [Pisum sativum], encoded by RFS (Q8VWN6); inhibited by myo-inositol (competitive), 1,5-dideoxy-1,5-imino-D-galactitol (competitive), Ni2+
   enzyme: raffinose synthase, gene not recorded; inhibited by Al3+, Zn2+, Hg2+, Ag+, Mn2+
3. galactinol + raffinose <=> myo-inositol + stachyose (EC 2.4.1.67; 2.4.1.67-RXN)
   enzyme: α-D-galactosyl-(1-3)-1D-myo-inositol:raffinose galactosyltransferase [Vigna angularis], encoded by STS1 (Q9SBZ0); inhibited by Cu2+, D-ononitol (competitive), myo-inositol (competitive), Fe2+, Zn2+, Mn2+
   enzyme: α-D-galactosyl-(1-3)-1D-myo-inositol:raffinose galactosyltransferase, gene not recorded (protein galactosylononitol synthase / stachyose synthase)
   enzyme: α-D-galactosyl-(1-3)-1D-myo-inositol:raffinose galactosyltransferase [Pisum sativum], encoded by STS1 (Q93XK2); inhibited by myo-inositol (uncompetitive), myo-inositol (competitive)
   enzyme: α-D-galactosyl-(1-3)-1D-myo-inositol:raffinose galactosyltransferase, gene not recorded (protein stachyose synthase); inhibited by myo-inositol (competitive), Zn2+, Ni2+, melibiose (noncompetitive), Co2+, Cu2+, Ag+, Ca2+, Mg2+, Hg2+, Mn2+

Genes (5): GolS-2, GolS-1, GolS, RFS, STS1

Identifier: PWY-5337
Synonyms: raffinose biosynthesis
Pathway class: Glycan Pathways; Oligosaccharide Biosynthesis
Expected taxonomic range: Magnoliopsida
References: PMID 11115877, 11308150, 11115899, 10334866, 12223781, 15474032

Summary:
General Background

Stachyose and raffinose are two members of the so-called 'raffinose series' of sucrosyl oligosaccharides (also known as raffinose family oligosaccharides, RFOs). Sucrosyl oligosaccharides represent a large portion of primary oligosaccharides in plants (defined as oligosaccharides synthesized by the action of a glycosyl transferase that mediates the transfer of a glycopyranosyl residue to either the glucopyranosyl or fructofuranosyl moiety of sucrose). They are differentiated from secondary oligosaccharides which are generated by the hydrolysis of higher oligosaccharides, polysaccharides or heterosides. For review, see [Kandler82]). Members of the raffinose series occur at least in traces in each plant family; it is one of the most widespread sucrosyl oligosaccharide series in flowering plants and might even be ubiquitous (see [Kandler82] for review). This series comprises raffinose, stachyose, verbascose, ajugose (see also ajugose biosynthesis I (galactinol-dependent)) as well as several other compounds with a higher degree of polymerization (DP; the highest is a nonasaccharide; none of these higher-DP oligosaccharides in the series have not yet been named). The sugars of this series consist of α1,6-linked chains of D-galactose attached to the 6-glucosyl position of sucrose. They are synthesized in leaves, roots and tubers. Raffinose is usually found in all parts of the plants including seeds, unless another sucrosyl oligosaccharide series prevails. Stachyose is often the main oligosaccharide in storage organs although variations occur between species. Functionally, these soluble carbohydrates are used for carbon transport and storage by the plant, although they have also been reported as possibly acting as protective agents during maturation of drying seeds [Horbowicz94] and during cold stress [PMID 12223781, 11115899]. Sugars of this series have long been considered as undesirable non-digestible factors that promote flatulence. Recently, however, it has been suggested that they might have beneficial effects on the gut microflora [Tortuero97]. Moreover, they have been suggested for non-food applications (organ preservation) [PMID 11308150].

Enzymes of the pathway: The first step of the biosynthesis starts with the formation of the unusual galactosyl donor galactinol. The enzyme allowing the formation of this compound is galactinol synthase, which catalyzes the transfer of a galactosyl residue from UDP-galactose onto myo-inositol [UDP-galactose:myo-inositol (1-α-D) galactosyltransferase]. Several enzymes with this activity have been characterized and purified. The only known function of galactinol is in the biosynthesis of RFOs; it has therefore been postulated that galactinol synthase might be the committed and regulatory step for the synthesis of these compounds. The following step consists in the transfer of galactosyl units from galactinol to sucrose to form raffinose, the first RFO of the series. The enzyme catalyzing this reaction is known as raffinose synthase (galactinol:sucrose 6-galactosyltransferase). Stachyose is formed by the additional incorporation of a galactosyl unit to raffinose by a stachyose synthase (galactinol:raffinose 6-galactosyltransferase).
